Relations of Homo sapiens HNRNPU in Comparative Toxicogenomics Database, through Pathway Commons
This database curates links between chemicals and genes. Its gene-to-gene pairs are inferred by rule, often only because both genes are linked to the same chemical, so the cited papers may not show a direct effect.

HNRNPU has its expression controlled by NOG [PMID 27188386].
HNRNPU has its state changed by OGA.
HNRNPU is affected by (-)-demecolcine [PMID 23649840]; 17beta-estradiol [PMID 16514628]; 17beta-hydroxy-17-methylestra-4,9,11-trien-3-one [PMID 17220478]; 3',5'-cyclic UMP; 4,4'-sulfonyldiphenol [PMID 31601247, 34186270]; Arsenic [PMID 35994080]; Bisphenol B [PMID 34186270]; Copper [PMID 20971185]; FR900359 [PMID 37730182]; Resveratrol [PMID 23557933]; Silver [PMID 26014281]; Vincristine [PMID 23649840]; Yessotoxin [PMID 30679557]; acetylsalicylic acid [PMID 15928584]; acrolein [PMID 32699268]; afimoxifene [PMID 16514628]; aflatoxin B1 [PMID 21641981, 27153756]; all-trans-retinoic acid [PMID 23724009]; alpha-pinene [PMID 32699268]; aristolochic acid A [PMID 33212167]; beauvericin [PMID 32407736]; benzo[a]pyrene [PMID 20064835, 26238291, 27901495]; benzo[a]pyrene diol epoxide I [PMID 19150397, 26238291]; bisphenol A [PMID 31601247, 34186270]; bisphenol F [PMID 34186270].
HNRNPU is affected by butanal [PMID 26079696]; caffeine [PMID 35688186]; carbamazepine [PMID 25979313]; cobalt dichloride [PMID 19320972, 19376846]; coumarin [PMID 35688186]; coumestrol [PMID 19167446]; crocidolite asbestos [PMID 29523930]; cyclosporin A [PMID 25562108]; dexamethasone [PMID 9353307]; dorsomorphin [PMID 27188386]; enniatin [PMID 32407736]; enzyme inhibitor [PMID 23301498]; ethanol [PMID 28986285, 29018328]; ethyl methanesulfonate [PMID 23649840]; formaldehyde [PMID 23649840]; fulvestrant [PMID 16514628, 31601247]; ivermectin [PMID 32959892]; lead(0) [PMID 19921347]; methyl methanesulfonate [PMID 23649840]; methylisothiazolinone [PMID 31629900]; methylmercury chloride [PMID 28001369]; ozone [PMID 32699268]; p-chloromercuribenzoic acid [PMID 26272509]; paracetamol [PMID 26497421, 33387578]; phenylmercury acetate [PMID 26272509, 27188386].
HNRNPU is affected by polychlorobiphenyl [PMID 21334430]; potassium dichromate [PMID 23718831]; raloxifene hydrochloride [PMID 16514628]; ribonucleotide; sodium arsenite [PMID 20050688]; tamoxifen [PMID 14699072, 17555576]; titanium dioxide [PMID 30910687]; torkinib [PMID 30679557]; trichostatin A [PMID 28542535]; valproic acid [PMID 19136453, 23179753, 24383497, 24935251, 25979313, 26272509 and 3 more]; volatile organic compound [PMID 32699268].
HNRNPU is in a complex with NDRG1.